diacylglyceryl-N,N,N-trimethylhomoserine (18:2(9Z,12Z)/18:3(5Z,9Z,12Z)) (cpd30275) in ModelSEED biochemistry

Formed in:
- 2 NADH + O2 + 2 H+ + diacylglyceryl-N,N,N-trimethylhomoserine (18:2(9Z,12Z)/18:2(9Z,12Z)) <=> 2 H2O + 2 NAD + diacylglyceryl-N,N,N-trimethylhomoserine (18:2(9Z,12Z)/18:3(5Z,9Z,12Z)) (rxn34935)
- 2 NADH + O2 + 2 H+ + diacylglyceryl-N,N,N-trimethylhomoserine (18:1(9Z)/18:3(5Z,9Z,12Z)) <=> 2 H2O + 2 NAD + diacylglyceryl-N,N,N-trimethylhomoserine (18:2(9Z,12Z)/18:3(5Z,9Z,12Z)) (rxn34946)
Consumed in:
- 2 NADH + O2 + 2 H+ + diacylglyceryl-N,N,N-trimethylhomoserine (18:2(9Z,12Z)/18:3(5Z,9Z,12Z)) <=> 2 H2O + 2 NAD + diacylglyceryl-N,N,N-trimethylhomoserine (18:2(9Z,12Z)/18:4(5Z,9Z,12Z,15Z)) (rxn34948)
- 2 NADH + O2 + 2 H+ + diacylglyceryl-N,N,N-trimethylhomoserine (18:2(9Z,12Z)/18:3(5Z,9Z,12Z)) <=> 2 H2O + 2 NAD + diacylglyceryl-N,N,N-trimethylhomoserine (18:3(9Z,12Z,15Z)/18:3(5Z,9Z,12Z)) (rxn34951)